Lithocholic Acid
Cricetulus griseus, Comparative Toxicogenomics Database, MeSH D008095

Interactions in context:
- BRCA2 protein results in decreased susceptibility to Lithocholic Acid (PMID 20028873)
